Zfp422 (MGI:MGI:1914505)
GO-CAM causal activity model. Organism: Mus musculus.

Annotated activities:
- Zfp422 has DNA binding [direct assay: PMID 12952191]